Compound: Matairesinol
KEGG compound C10682
Also called: (-)-Matairesinol; (3R,4R)-3,4-Bis[(4-hydroxy-3-methoxyphenyl)methyl]oxolan-2-one

Properties
Formula: C20H22O6
Exact mass: 358.1416
Mol weight: 358.38

Reactions
Secoisolariciresinol + 2 NAD+ <=> Matairesinol + 2 NADH + 2 H+ (R10129, EC 1.1.1.331)
Matairesinol + [Reduced NADPH---hemoprotein reductase] + Oxygen <=> Pluviatolide + [Oxidized NADPH---hemoprotein reductase] + 2 H2O (R11222, EC 1.14.19.72)

Pathways
Biosynthesis of various plant secondary metabolites (map00999)
Biosynthesis of phenylpropanoids (map01061)
Metabolic pathways (map01100)
Biosynthesis of secondary metabolites (map01110)

Modules
Podophyllotoxin biosynthesis, coniferyl alcohol => podophyllotoxin (M00902)

Classification
Phytochemical compounds > Phenylpropanoids > Lignans > Lignans
Dietary phytochemicals [br08012.html] > Other phytochemicals

Cross-references
CAS: 580-72-3
PubChem: 12865
ChEBI: 6698
KNApSAcK: C00000606
PDB-CCD: MAX[PDBj]
J-GLOBAL: J14.221B
